squalestatin 1
Mus musculus, Comparative Toxicogenomics Database, MeSH C075117

Squalestatin 1 results in decreased expression of mRNA:
- Acat1, Acta1, Agt, Aif1, Aldh1a3, Angptl3, Anks6, Arhgap11a, Arrdc3, Aunip, Bard1, Bhlha15, Bub1b, C5ar1, Ccl12, Ccl6, Ccna2, Ccnb1, Ccnb2, Ccne2, Cd209a, Cd48, Cd7, Cdc6, Cdca7l, Cdk1, Clspn, Cnn1, Cxcl1, Cxcl2, Cyp2c23, Cyp2j6, Depdc1b, Derl3, Dtl, Entpd2, Epb41l3, Ephx4, Esco2, Evi2a, Sack1d, Fbxo5, Flacc1, Folr2, Hrg, Il1b, Il33, Iqgap3, Irx2, Kif18b, Kif20a, Kif20b, Kif23, Kif2c, Klb, Kntc1, Lpl, Ltb, Mapt, Mastl, Melk, Mis18a, Mme, Mybl2, Ndc80, Neil3, Nr0b2, Nusap1, Orc1, P2ry10b, Pbk, Pclaf, Pemt, Plekhs1, Plk1, Plppr1, Pnpla7, Pole2, Prc1, Prnd, Racgap1, Rad54l, Rgs16, S100g, Sapcd2, Sat2, Sgo1, Shcbp1, Ska1, Slc10a1, Slc13a3, Slc15a3, Slc16a5, Slc17a3, Slc2a4, Slc34a2, Spag5, Srd5a2, St8sia3, Tent5c, Tex12, Tmem164, Tnf, Tnfsf18, Top2a, Ube2c, Ugt2b1, Uhrf1, Vnn1 (PMID 27225895)

Squalestatin 1 results in increased expression of mRNA:
- Acaa1b, Acly, Acnat1, Acnat2, Acot1, Acot2, Acot3, Acot4, Acot5, Aldh1a1, Ampd3, Arg2, Art4, C1qtnf6, Cd28, Cds1, Cers6, Ces2b, Clca2, Clcn6, Cpt2, Crat, Creb3l3, Cxcl9, Cyp1a2, Cyp2b10, Cyp2b23, Cyp4a10, Cyp4a14, Cyp4a31, Cyp4a32, Cyp51, Dpysl2, Ech1, Ehhadh, Enpp5, Fabp5, Far1, Fmo3, Gdf10, Gdf2, Hmgcr, Hmgcs1, Hsd17b7, Hsdl2, Idi1, Lpar1, Lpin1, Lrat, Lrmda, Lss, Ly86, Miox, Mvd, Nfe2, Nsdhl, Pcsk9, Pctp, Pdk4, Pmvk, Por, Rdh11, Retsat, Rgma, Rragd, Scd2, Sema3b, Shisa4, Slc22a5, Slc25a20, Slc25a34, Slco1a6, Slco4a1, Stard4, Sult1a1, Sult1e1, Sult2a1, Thrsp, Tm7sf2, Tmem119, Tspan13, Ucp2 (PMID 27225895)

Squalestatin 1 affects the expression of mRNA:
- Abcd3, Acaa2, Acox1, Acsf2, Acsl1, Adamdec1, Adh7, Akr1c18, Aldoart2, Atp6v0d2, Axin2, Bmal2, Bmper, Cd40, Cdc27, Cebpd, Ces1e, Ces1f, Clstn3, Cpt1b, Crp, Csmd1, Cyp1b1, Cyp3a11, Cyp3a16, Decr1, Dnase2b, Ephx2, F13a1, Fabp1, Fbn1, Fgf13, Gcnt2, Gldc, Gstk1, Hadh, Hadha, Hadhb, Hamp, Itgb6, Kitl, Krt23, Lgals4, Lgi2, Ltbp2, Meiob, Mgll, Mlycd, Mss51, Nnmt, Olr1, Pex11a, Pla2r1, Ptprn, Reep1, Rnf186, S100a4, Sfrp1, Slc17a1, Slc23a1, Slc25a42, Slc9b2, Slco1a5, Smim3, Sult1c2, Thbd, Tlcd4, Tmem139, Tnnt2, Uroc1, Zc3h12a (PMID 27225895)
